Caption: (a) Left: cGAS binds double-stranded DNA (dsDNA) via its positively charged N-terminal IDR and its C-terminal nucleotidyltransferase (NTase) domain, which also mediates cGAS dimerization. These multivalent interactions rapidly nucleate the formation of cGAS:dsDNA condensates, dramatically lowering the concentration threshold for cGAS activation and leading to ultrasensitive dsDNA detection and cGAMP production. Right: However, excess cGAMP production has been shown to trigger LLPS of the ER-resident cGAMP receptor STING, which requires interactions mediated by the C-terminal IDRs in STING dimers and forms condensates containing intricately folded membrane networks. Because LLPS requires cGAMP-bound STING, these condensates may function to buffer excess cGAMP and regulate immune signaling. (b) Left: The formation of PKA-RIα biomolecular condensates requires the docking and dimerization (D/D) domain and a disordered linker region containing an inhibitory site (IS) that binds the PKA-C subunit. The binding of cAMP to RIα triggers a conformational rearrangement in the PKA holoenzyme that exposes the disordered linker to help drive LLPS, though the precise molecular mechanism remains unclear. Right: RIα condensates dynamically buffer cAMP levels, allowing PDEs to efficiently degrade free cAMP and act as cAMP sinks. In the absence of RIα condensates, PDEs catalytic activity is overwhelmed, resulting in the collapse of cAMP sinks and the breakdown of compartmentalized cAMP signaling.
Paper: Liquid-liquid phase separation drives cellular function and dysfunction in cancer. Sohum Mehta, et al. Nat Rev Cancer. ;22(4):239-252. PMC10036213, F4
Pathway figure: Liquid-liquid phase separation shapes signaling pathway function
